L-histidine biosynthesis in Rhodobacter capsulatus (strain ATCC BAA-309 / NBRC 16581 / SB1003)

Class: Amino-acid biosynthesis

Sub-pathway: L-histidine from 5-phospho-alpha-D-ribose 1-diphosphate
Step 2 of 9: Phosphoribosyl-ATP pyrophosphatase, gene hisE (RCAP_rcc01152), UniProt O30723, EC 3.6.1.31
  1-(5-phospho-beta-D-ribosyl)-ATP + H2O = 1-(5-phospho-beta-D-ribosyl)-5'-AMP + diphosphate + H(+) [RHEA:22828]
  Location: Cytoplasm
Step 4 of 9: 1-(5-phosphoribosyl)-5-[(5-phosphoribosylamino)methylideneamino] imidazole-4-carboxamide isomerase, gene hisA (RCAP_rcc01154), UniProt O30725, EC 5.3.1.16
  1-(5-phospho-beta-D-ribosyl)-5-[(5-phospho-beta-D-ribosylamino)methylideneamino]imidazole-4-carboxamide = 5-[(5-phospho-1-deoxy-D-ribulos-1-ylimino)methylamino]-1-(5-phospho-beta-D-ribosyl)imidazole-4-carboxamide [RHEA:15469]
  Location: Cytoplasm
Step 5 of 9: Imidazole glycerol phosphate synthase subunit HisF, gene hisF (RCAP_rcc01153), UniProt O30724, EC 4.3.2.10
  5-[(5-phospho-1-deoxy-D-ribulos-1-ylimino)methylamino]-1-(5-phospho-beta-D-ribosyl)imidazole-4-carboxamide + L-glutamine = D-erythro-1-(imidazol-4-yl)glycerol 3-phosphate + 5-amino-1-(5-phospho-beta-D-ribosyl)imidazole-4-carboxamide + L-glutamate + H(+) [RHEA:24793]
  Location: Cytoplasm
